Pentose phosphate pathway in Neisseria meningitidis serogroup C (strain 053442)

Class: Carbohydrate degradation

Sub-pathway: D-ribose 5-phosphate from D-ribulose 5-phosphate (non-oxidative stage)
Step 1 of 1: Ribose-5-phosphate isomerase A, gene rpiA (NMCC_1416), UniProt A9M0U5, EC 5.3.1.6
  aldehydo-D-ribose 5-phosphate = D-ribulose 5-phosphate [RHEA:14657]
  Function: Catalyzes the reversible conversion of ribose-5-phosphate to ribulose 5-phosphate.
  Evidence for the pathway: by sequence model

Sub-pathway: D-glyceraldehyde 3-phosphate and beta-D-fructose 6-phosphate from D-ribose 5-phosphate and D-xylulose 5-phosphate (non-oxidative stage)
Step 2 of 3: Transaldolase, gene tal (NMCC_1791), UniProt A9M2N9, EC 2.2.1.2
  D-sedoheptulose 7-phosphate + D-glyceraldehyde 3-phosphate = D-erythrose 4-phosphate + beta-D-fructose 6-phosphate [RHEA:17053]
  Location: Cytoplasm
  Function: Transaldolase involved in the non-oxidative phase in the pentose phosphate pathway. Catalyzes the reversible conversion of sedoheptulose-7-phosphate and D-glyceraldehyde 3-phosphate into erythrose-4-phosphate and beta-D-fructose 6-phosphate. Transaldolase is important for the balance of metabolites in the pentose-phosphate pathway.
  Evidence for the pathway: by sequence model
